RHEA:79603: norajmaline N-methyltransferase

Enzyme classification: EC 2.1.1.392, norajmaline N-methyltransferase
Equation: 4-methylnorajmaline + S-adenosyl-L-methionine = 4-methylajmaline + S-adenosyl-L-homocysteine + H(+)
Left side:
- 4-methylnorajmaline: CHEBI:230510; formula C20H27N2O2, charge 1; SMILES CC[C@H]1[C@@H]2C[C@H]3[C@@H]4Nc5ccccc5[C@]45C[C@@H](C2[C@H]5O)[N+]3(C)[C@@H]1O
- S-adenosyl-L-methionine [S-adenosyl-L-methionine zwitterion]: CHEBI:59789; formula C15H23N6O5S, charge 1; SMILES C[S+](CC[C@H]([NH3+])C(=O)[O-])C[C@H]1O[C@@H](n2cnc3c(N)ncnc32)[C@H](O)[C@@H]1O
Right side:
- 4-methylajmaline: CHEBI:230509; formula C21H29N2O2, charge 1; SMILES CC[C@H]1[C@@H]2C[C@H]3[C@@H]4N(C)c5ccccc5[C@]45C[C@@H](C2[C@H]5O)[N+]3(C)[C@@H]1O
- S-adenosyl-L-homocysteine [S-adenosyl-L-homocysteine zwitterion]: CHEBI:57856; formula C14H20N6O5S, charge 0; SMILES Nc1ncnc2c1ncn2[C@@H]1O[C@H](CSCC[C@H]([NH3+])C(=O)[O-])[C@@H](O)[C@H]1O
- H(+) [hydron]: CHEBI:15378; formula H, charge 1; SMILES [H+]
Reaction SMILES (left to right): [H][C@@]12NC3=C(C=CC=C3)[C@]13C[C@H]1C([C@H]4C[C@]2([H])[N+]1(C)[C@H](O)[C@H]4CC)[C@H]3O.C[S+](CC[C@H]([NH3+])C(=O)[O-])C[C@H]1O[C@@H](N2C=NC3=C2N=CN=C3N)[C@H](O)[C@@H]1O>>[H][C@@]12N(C)C3=C(C=CC=C3)[C@]13C[C@H]1C([C@H]4C[C@]2([H])[N+]1(C)[C@H](O)[C@H]4CC)[C@H]3O.NC1=NC=NC2=C1N=CN2[C@@H]1O[C@H](CSCC[C@H]([NH3+])C(=O)[O-])[C@@H](O)[C@H]1O.[H+]
Status: approved, chemically balanced.

Enzymes curated in Swiss-Prot (1 proteins, 1 organisms):
- Rauvolfia serpentina (Serpentine wood) (Ophioxylon serpentinum): NNMT, Norajmaline N-methyltransferase (A0A075D6M1; physiological direction left-to-right; experimental; PMID:27122470)

Literature: PMID:27122470
